Regulon: CodY regulon
Species: Streptococcus salivarius 57.I
Database: CollecTF
Regulator gene: A0A074IWI7

Repressed targets (11):
Operon Ssal_01903 to Ssal_01891
  - Ssal_01903: site AAATTTCTGAAAATT at NC_017594.1:1866397-1866411, Ad-hoc quantitative phenotype observation, CAT reporter gene assays, ChIP-PCR, Consensus search, EMSA, PMID 24951785
  - Ssal_01902
  - Ssal_01901
  - Ssal_01900
  - Ssal_01898
  - Ssal_01897
  - Ssal_01896
  - Ssal_01895
  - Ssal_01894
  - Ssal_01892
  - Ssal_01891
